Cellulose degradation in Thermotoga maritima (strain ATCC 43589 / DSM 3109 / JCM 10099 / NBRC 100826 / MSB8)

Class: Glycan metabolism

Member: Beta-glucosidase A, gene bglA, UniProt Q08638, EC 3.2.1.21
  Hydrolysis of terminal, non-reducing beta-D-glucosyl residues with release of beta-D-glucose.
Member: Cellobiose phosphorylase, gene cepA (TM_1848), UniProt Q9X2G3, EC 2.4.1.20
  D-cellobiose + phosphate = alpha-D-glucose 1-phosphate + D-glucose [RHEA:19493] PMID:12596851
  Regulation: In the reverse synthetic reaction, D-glucose acts as a competitive inhibitor of the other substrate, alpha-D-glucose 1-phosphate, at higher concentrations.
  Function: Catalyzes the reversible phosphorolysis of cellobiose into glucose 1-phosphate and glucose (PubMed:12596851). The phosphorolytic reaction is specific for cellobiose; the enzyme cannot use cellotriose or cellotetrose (PubMed:12596851). In the synthetic reation, it exhibits a relaxed specificity with respect to the reducing sugar that functions as a glucosyl acceptor (PubMed:12596851). It can use D-glucose, D-xylose, 6-deoxy-D-glucose, D-glucosamine, 2-deoxy-D-glucose, D-mannose and methyl-beta-D-glucoside as glucosyl acceptors (PubMed:12596851). The natural substrate, D-glucose, exhibits the highest catalytic efficiency compared with other acceptors (PubMed:12596851). The enzyme phosphorolyzes cellobiose in an random-ordered bi-bi mechanism with the random binding of cellobiose and phosphate, followed by the sequential release of D-glucose and glucose 1-phosphate (PubMed:12596851).
  Evidence for the pathway: curator inference
